Regulated entity: KCNH2
Type: protein
Organism: Homo sapiens
Identifier: Q12809
Protein name: Voltage-gated inwardly rectifying potassium channel KCNH2

Curated causal relations that act on it:
1. ITGB1 (Integrin beta-1) up-regulates the activity of KCNH2 by binding.
  Evidence (PMID 35442831; Homo sapiens): One such mechanism is operant in colorectal cancer (CRC) cells. On integrin-dependent CRC cell adhesion, the Kv11.1/β1 integrin complex recruits the PI3K p85 subunit, which stimulates AKT phosphorylation and thus regulates autophagy
2. MINK1 (Misshapen-like kinase 1) up-regulates KCNH2 by binding.
  Evidence (PMID 9230439; Homo sapiens): Herg, a human homologue of the ether-a-go-go gene of the fruitfly drosophila melanogaster, encodes aproteinthat produces the rapidly activating cardiac delayed rectifier (i[kr]). / our results show that mink physically associates with herg and that the interaction leads to increased ikr current density.
3. PRKACA (cAMP-dependent protein kinase catalytic subunit alpha) up-regulates KCNH2 by phosphorylation at Ser890 (RQRKRKLsFRRRTDK), Thr895 (KLSFRRRtDKDTEQP), Ser1137 (EGPTRRLsLPGQLGA), Ser283 (CASVRRAsSADDIEA).
  Evidence (PMID 10488078; Homo sapiens): Deletion of protein kinase a phosphorylation sites in the herg potassium channel inhibits activation shift by protein kinase afour consensus pka phosphorylation sites (s283a, s890a, t895a, s1137a)
4. 3-(dibutylamino)-1-[1,3-dichloro-6-(trifluoromethyl)-9-phenanthrenyl]-1-propanol (chemical) down-regulates the activity of KCNH2 by chemical inhibition.
  Evidence (PMID 19222165; in vitro): 4 inhibited cloned hERG potassium ion channel repolarization with an IC50 comparable to other antimalarial agents in this class (Table 6).
5. Terfenadine (chemical) down-regulates the activity of KCNH2 by chemical inhibition.
  Evidence (PMID 9395068; Homo sapiens, HEK-293 cell): We have previously shown that terfenadine can inhibit both Kv1.5 and HERG with its effects on HERG being approximately 10‐fold more potent
  Evidence (PMID 19660947; in vitro): hERG activity was initially determined in a high throughput patch clamp screening assay (Ionworks)5 while a human H1 binding assay was used to determine H1 binding affinity.6 Selected results were confirmed in vitro using an IonWorks Quattro patch clamp assay and in vivo in the guinea pig.7, 8 Histamine H1activity was confirmed in vivo in the guinea pig.7
6. cisapride (chemical) down-regulates the activity of KCNH2 by chemical inhibition.
  Evidence (PMID 9395068; Homo sapiens, HEK-293 cell): A mechanism for the proarrhythmic effects of cisapride (Propulsid): high affinity blockade of the human cardiac potassium channel HERG. cisapride displays specific, high affinity block of the human cardiac K+ channel HERG. It is likely that this interaction underlies the proarrhythmic effects of the drug observed under certain clinical settings.
7. PTPN6 (Tyrosine-protein phosphatase non-receptor type 6) down-regulates KCNH2 by dephosphorylation.
  Evidence (PMID 12361947; Homo sapiens): Our results show that erg-1 is a shp-1 substrate constituting the first report that an ion current is regulated by shp-1.
8. PRKD1 (Serine/threonine-protein kinase D1) down-regulates the activity of KCNH2 by phosphorylation at Ser284 (ASVRRASsADDIEAM).
  Evidence (PMID 29949809; Homo sapiens, HEK-293 cell): Based on LC-MS results from in vivo and HEK293 cell experiments we chose four KV11.1 mutant candidates for further functional analysis. Ablation of the putative PKD phosphorylation site in the mutant S284A increased the maximal current indicating S284 as a main PKD target in KV11.1.
9. NEDD4 (E3 ubiquitin-protein ligase NEDD4) destabilizes KCNH2 by ubiquitination.
  Evidence (PMID 26363003; Homo sapiens, HEK-293T cell): We have previously shown that the E3 ubiquitin (Ub) ligase Nedd4-2 (neural precursor cell expressed developmentally down-regulated protein 4-2) targets the PY motif of hERG channels to initiate channel degradation. Although both immature and mature hERG channels contain the PY motif, Nedd4-2 selectively mediates the degradation of mature hERG channels.
10. NEDD4L (E3 ubiquitin-protein ligase NEDD4-like) destabilizes KCNH2 by ubiquitination.
  Evidence (PMID 21463633; Homo sapiens): As quantified in Fig. 5 B, only Nedd4-2 significantly increased the basal ubiquitylation of hERG1, while Nedd4-2-C801S and the other ubiquitin ligases had no effect. The major findings of this study are as follows : 1) hERG1 interacts via its PY motif with the ubiquitin ligase Nedd4-2, 2) this interaction promotes the down-regulation of the functional form of the channel at the plasma membrane through Nedd4-2 ubiquitylation of the channel, and 3) I hERG1 is strongly decreased by Nedd4-2 catalytic dependent activity.The hERG1 PY motif is a highly conserved sequence across animal species lines, highlighting its crucial role in the regulation of the hERG1 channel at the cell surface.